Spatial and temporal aspects of Wnt signaling and planar cell polarity during vertebrate embryonic development
Spatial and temporal aspects of Wnt signaling and planar cell polarity during vertebrate embryonic development. Sergei Y. Sokol. Semin Cell Dev Biol. ;42:78-85. PMC4562884, Figure 3

The Wnt/PCP pathway modulates actomyosin dynamics and vesicular trafficking to control mediolateral and radial cell intercalations, apical constriction, collective and individual cell migration and oriented cell division. Together, these cell behaviors ensure proper vertebrate neural tube closure.

Possible Homo sapiens genes, matched automatically to the figure's text: WNT9A, WNT1, WNT9B, WNT3A, WNT5A, WNT6, WNT7A, WNT7B, WNT8A, WNT8B, WNT10B, WNT16, WNT4, WNT2B, WNT10A, WNT5B, WNT3, WNT2, WNT11
